prmt7 (ZFIN:ZDB-GENE-040426-1560)
Organism: Danio rerio
Type: Gene Ontology causal activity model

Annotated activities:
- prmt7 has S-adenosylmethionine-dependent methyltransferase activity [sequence similarity: PMID 15475159]